A compound

Properties:
Formula: C10H20O3
Exact mass: 188.1412
Mol weight: 188.26

Reactions:
7-Isopropyl-4-methyloxepan-2-one + H2O <=> this compound (R08979, EC 3.1.1.83)

Classification:
Lipids > FA  Fatty acyls > FA01 Fatty Acids and Conjugates > FA0105 Hydroxy fatty acids

Name of this compound: 6-Hydroxy-3,7-dimethyloctanoate
KEGG compound C18067
Also called: 6-Hydroxy-3,7-dimethyloctanoic acid

Cross-references:
PubChem: 96024285
ChEBI: 50451
LIPIDMAPS: LMFA01050370
